DHDDS: pathway-derived functional interactions
Reactome functional interaction network. Organism: Homo sapiens.

DHDDS is functionally linked, without direction, to [same complex] NUS1.